Transcription factor: NFKB1 (nuclear factor kappa B subunit 1)
Organism: Homo sapiens
Source: HTRIdb
Content: experimentally verified transcription factor binding to human genes, grouped by technique and paper

Chromatin Immunoprecipitation, PMID 12360408 (1):
IER3

Chromatin Immunoprecipitation, PMID 18397880 (1):
- NOS3 (nitric oxide synthase 3)

Chromatin Immunoprecipitation, PMID 18684932 (1):
- CRP (C-reactive protein)

Chromatin Immunoprecipitation, PMID 19275880 (1):
- MMP3 (matrix metallopeptidase 3)

Chromatin Immunoprecipitation, PMID 20596086 (1):
- PADI1 (peptidyl arginine deiminase 1)

Electrophoretic Mobility Shift Assay, PMID 10201951 (1):
COL1A2

Electrophoretic Mobility Shift Assay, PMID 10361125 (1):
- VWF (von Willebrand factor)

Electrophoretic Mobility Shift Assay, PMID 10496926 (1):
VCAM1

Electrophoretic Mobility Shift Assay, PMID 10628750 (1):
AGT

Electrophoretic Mobility Shift Assay, PMID 10803841 (1):
PIGR

Electrophoretic Mobility Shift Assay, PMID 10961992 (1):
- BRCA2 (BRCA2 DNA repair associated)

Electrophoretic Mobility Shift Assay, PMID 11076795 (1):
CCL11

Electrophoretic Mobility Shift Assay, PMID 11559712 (1):
CXCL5

Electrophoretic Mobility Shift Assay, PMID 11751888 (1):
CD40LG

Electrophoretic Mobility Shift Assay, PMID 11877397 (1):
IRF7

Electrophoretic Mobility Shift Assay, PMID 12408953 (1):
SELE

Electrophoretic Mobility Shift Assay, PMID 12444129 (1):
CR2

Electrophoretic Mobility Shift Assay, PMID 12682256 (1):
DEFB4A

Electrophoretic Mobility Shift Assay, PMID 14570916 (1):
- NFKB1 (nuclear factor kappa B subunit 1)

Electrophoretic Mobility Shift Assay, PMID 14678988 (1):
EGFR

Electrophoretic Mobility Shift Assay, PMID 15592513 (1):
BCL2A1

Electrophoretic Mobility Shift Assay, PMID 15625306 (1):
ALOX5AP

Electrophoretic Mobility Shift Assay, PMID 17709515 (1):
FCGRT

Electrophoretic Mobility Shift Assay, PMID 18782567 (1):
- CRMP1 (collapsin response mediator protein 1)

Electrophoretic Mobility Shift Assay, PMID 21628458 (1):
IL17C

Electrophoretic Mobility Shift Assay, PMID 7876168 (1):
CXCL8

Electrophoretic Mobility Shift Assay, PMID 8164652 (1):
CD74

Electrophoretic Mobility Shift Assay, PMID 9058597 (1):
- NQO1 (NAD(P)H quinone dehydrogenase 1)

Electrophoretic Mobility Shift Assay, PMID 9188493 (1):
ICAM1

Electrophoretic Mobility Shift Assay, PMID 9374532 (1):
- IFNG (interferon gamma)

Electrophoretic Mobility Shift Assay, PMID 9388261 (1):
CCL2
